Organisms with evidence: Escherichia coli str. K-12 substr. MG1655, Homo sapiens, Pseudomonas deceptionensis, Rattus norvegicus, Saccharomyces cerevisiae, Salmonella enterica subsp. enterica serovar Typhimurium str. LT2
Source: MetaCyc

Reactions in order:
1. L-threonine => (2Z)-2-aminobut-2-enoate + H2O
   enzyme: threonine dehydratase [Escherichia coli], encoded by tdcB (b3117); cofactors: pyridoxal 5'-phosphate; activated by AMP (allosteric); inhibited by 2-oxobutanoate (competitive), a 2-oxo acid, glyoxylate, D-serine (competitive), pyruvate, D-threonine (competitive); located in cytosol
   enzyme: threonine deaminase [Escherichia coli], encoded by ilvA (b3772); cofactors: pyridoxal 5'-phosphate; activated by L-valine; inhibited by L-isoleucine, L-leucine, L-cysteine, isoleucine tetrazole, D-cysteine; located in cytosol
   enzyme: threonine deaminase [Homo sapiens], encoded by SDS (P20132), SDSL (Q96GA7)
2. (2Z)-2-aminobut-2-enoate => 2-iminobutanoate (spontaneous)
   enzyme: Cystathionine gamma-lyase [Homo sapiens], encoded by CTH (P32929)
   enzyme: L-serine dehydratase/L-threonine deaminase [Homo sapiens], encoded by SDS (P20132)
   enzyme: Serine dehydratase-like [Homo sapiens], encoded by SDSL (Q96GA7)
   enzyme: L-threonine dehydratase catabolic TdcB [Escherichia coli], encoded by tdcB (b3117); located in cytosol
   enzyme: L-threonine dehydratase biosynthetic IlvA [Escherichia coli], encoded by ilvA (b3772); located in cytosol
   enzyme: L-methionine gamma-lyase [Pseudomonas deceptionensis], encoded by megL (SAMN04489800_2602)
   enzyme: Cystathionine gamma-synthase [Escherichia coli], encoded by metB (b3939); located in cytosol
   enzyme: Cystathionine gamma-lyase [Rattus norvegicus], encoded by Cth (P18757)
   enzyme: Cystathionine gamma-lyase [Saccharomyces cerevisiae], encoded by CYS3 (YAL012W)
3. 2-iminobutanoate + H2O => 2-oxobutanoate + ammonium (EC 3.5.99.10; spontaneous)
   enzyme: 2-iminobutanoate deaminase [Salmonella enterica], encoded by ridA (STM4458)
   follows step 1
4. 2-oxobutanoate + coenzyme A => propanoyl-CoA + formate (EC 2.3.1.-)
   enzyme: 2-ketobutyrate formate-lyase, gene not recorded (protein activated 2-ketobutyrate formate-lyase / pyruvate formate-lyase 4)
   enzyme: 2-ketobutyrate formate-lyase [Escherichia coli], encoded by pflB (b0903); located in cytosol
   enzyme: 2-ketobutyrate formate-lyase [Escherichia coli], encoded by tdcE
5. propanoyl-CoA + phosphate <=> propanoyl phosphate + coenzyme A (EC 2.3.1.222)
   enzyme: phosphate propanoyltransferase [Salmonella enterica], encoded by pduL (STM2047)
   enzyme: phosphate propionyltransferase [Escherichia coli], encoded by pta (b2297); located in cytosol
6. propanoyl phosphate + ADP <=> propanoate + ATP (EC 2.7.2.7, 2.7.2.1, 2.7.2.15, 2.7.2.14)
   enzyme: propionate kinase [Escherichia coli], encoded by ackA (b2296), tdcD (b3115); located in cytosol
   enzyme: propionate kinase [Salmonella enterica], encoded by pduW (STM2057)

Genes (17): tdcB, ilvA, SDS, SDSL, CTH, megL, metB, Cth, CYS3, ridA, pflB, tdcE, pduL, pta, ackA, tdcD, pduW

The pathway described above is: L-threonine degradation I

Identifier: PWY-5437
Pathway class: L-threonine Degradation
Part of: superpathway of L-threonine metabolism
Expected taxonomic range: Bacteria
